bis(2,9-dimethyl-1,10-phenanthroline)copper(II)
organism not stated, Comparative Toxicogenomics Database, MeSH C505200

Interactions in context:
- 3-coumaric acid inhibits the reaction [XDH protein alternative form results in increased reduction of bis(2,9-dimethyl-1,10-phenanthroline)copper(II)] (PMID 19231354)
- Apigenin inhibits the reaction [XDH protein alternative form results in increased reduction of bis(2,9-dimethyl-1,10-phenanthroline)copper(II)] (PMID 19231354)
- Catechin inhibits the reaction [XDH protein alternative form results in increased reduction of bis(2,9-dimethyl-1,10-phenanthroline)copper(II)] (PMID 19231354)
- Chlorogenic Acid inhibits the reaction [XDH protein alternative form results in increased reduction of bis(2,9-dimethyl-1,10-phenanthroline)copper(II)] (PMID 19231354)
- Ellagic Acid inhibits the reaction [XDH protein alternative form results in increased reduction of bis(2,9-dimethyl-1,10-phenanthroline)copper(II)] (PMID 19231354)
- epicatechin gallate inhibits the reaction [XDH protein alternative form results in increased reduction of bis(2,9-dimethyl-1,10-phenanthroline)copper(II)] (PMID 19231354)
- epigallocatechin gallate inhibits the reaction [XDH protein alternative form results in increased reduction of bis(2,9-dimethyl-1,10-phenanthroline)copper(II)] (PMID 19231354)
- ferulic acid inhibits the reaction [XDH protein alternative form results in increased reduction of bis(2,9-dimethyl-1,10-phenanthroline)copper(II)] (PMID 19231354)
- Gallic Acid inhibits the reaction [XDH protein alternative form results in increased reduction of bis(2,9-dimethyl-1,10-phenanthroline)copper(II)] (PMID 19231354)
- gallocatechol inhibits the reaction [XDH protein alternative form results in increased reduction of bis(2,9-dimethyl-1,10-phenanthroline)copper(II)] (PMID 19231354)
- kaempferol inhibits the reaction [XDH protein alternative form results in increased reduction of bis(2,9-dimethyl-1,10-phenanthroline)copper(II)] (PMID 19231354)
- Luteolin inhibits the reaction [XDH protein alternative form results in increased reduction of bis(2,9-dimethyl-1,10-phenanthroline)copper(II)] (PMID 19231354)
- myricetin inhibits the reaction [XDH protein alternative form results in increased reduction of bis(2,9-dimethyl-1,10-phenanthroline)copper(II)] (PMID 19231354)
- naringin inhibits the reaction [XDH protein alternative form results in increased reduction of bis(2,9-dimethyl-1,10-phenanthroline)copper(II)] (PMID 19231354)
- Plant Extracts inhibits the reaction [XDH protein alternative form results in increased reduction of bis(2,9-dimethyl-1,10-phenanthroline)copper(II)] (PMID 19231354)
- Quercetin inhibits the reaction [XDH protein alternative form results in increased reduction of bis(2,9-dimethyl-1,10-phenanthroline)copper(II)] (PMID 19231354)
- Rosmarinic Acid inhibits the reaction [XDH protein alternative form results in increased reduction of bis(2,9-dimethyl-1,10-phenanthroline)copper(II)] (PMID 19231354)
- XDH protein alternative form results in increased reduction of bis(2,9-dimethyl-1,10-phenanthroline)copper(II) (PMID 19231354)
